Organism: Homo sapiens
Source: miRTarBase
Content: experimentally tested microRNA to target interactions; genes are those of the organism named

Weak evidence from HITS-CLIP, PMID 19536157 (6):
YIPF6, SMU1, SLC25A42, PECR, APP, LRRC42

Weak evidence from HITS-CLIP, PMID 21572407 (1):
CHORDC1

Weak evidence from HITS-CLIP, PMID 23313552 (5):
- CD164 (CD164 molecule)
- MITF (melanocyte inducing transcription factor)
- SPPL2A (signal peptide peptidase like 2A)
- ZBTB10 (zinc finger and BTB domain containing 10)
- ZBTB41 (zinc finger and BTB domain containing 41)

Weak evidence from HITS-CLIP, PMID 23706177 (1):
DIP2A

Weak evidence from HITS-CLIP, PMID 23824327 (23):
- AMER2 (APC membrane recruitment protein 2)
- AQR (aquarius intron-binding spliceosomal factor)
- CERS6 (ceramide synthase 6)
- CMKLR1 (chemerin chemokine-like receptor 1)
- COG6 (component of oligomeric golgi complex 6)
- COL12A1 (collagen type XII alpha 1 chain)
- CPT1B (carnitine palmitoyltransferase 1B)
- EIF5A2 (eukaryotic translation initiation factor 5A2)
- ERCC1 (ERCC excision repair 1, endonuclease non-catalytic subunit)
- EVI2A (ecotropic viral integration site 2A)
- EXOC5 (exocyst complex component 5)
- HFM1 (helicase for meiosis 1)
- LZIC (leucine zipper and CTNNBIP1 domain containing)
- PCLAF (PCNA clamp associated factor)
- PCSK7 (proprotein convertase subtilisin/kexin type 7)
- PRICKLE1 (prickle planar cell polarity protein 1)
- RANBP2 (RAN binding protein 2)
- RBM25 (RNA binding motif protein 25)
- SLC38A9 (solute carrier family 38 member 9)
- SRSF2 (serine and arginine rich splicing factor 2)
- TESPA1 (thymocyte expressed, positive selection associated 1)
- TNIP3 (TNFAIP3 interacting protein 3)
- ZNF281 (zinc finger protein 281)

Weak evidence from HITS-CLIP, PMID 24906430 (1):
VAPB

Weak evidence from HITS-CLIP, PMID 27418678 (6):
CNTF, IGF2R, PHIP, SON, STX12, ZNF431

Weak evidence from PAR-CLIP, PMID 20371350 (13):
- HNRNPA2B1 (heterogeneous nuclear ribonucleoprotein A2/B1)
- ZNF391 (zinc finger protein 391)
- DDI2 (DDI proteasomal shuttling factor 2)
- NOLC1 (nucleolar and coiled-body phosphoprotein 1)
- PPP2R2A (protein phosphatase 2 regulatory subunit Balpha)
- TGFBR2 (transforming growth factor beta receptor 2)
- YTHDF1 (YTH N6-methyladenosine RNA binding protein F1)
- MOCS2 (molybdenum cofactor synthesis 2)
- ZNF711 (ZFX family zinc finger ZNF711)
- PPM1B (protein phosphatase, Mg2+/Mn2+ dependent 1B)
- DLX2 (distal-less homeobox 2)
- ENTR1 (endosome associated trafficking regulator 1)
- B4GALT5 (beta-1,4-galactosyltransferase 5)

Weak evidence from PAR-CLIP, PMID 21572407 (24):
AGO3, ARHGAP12, ARL6IP1, BEND4, BTF3L4, CD2AP, EML4, EPB41L3, GPRASP3, HNRNPU, IGF1R, IRF2BP2, LIN7C, LMNB2, MED19, OPHN1, PPP1R3B, SHISA9, SLC7A1, SMAD4, SRSF10, UBE2D2, WARS2, ZFX

Weak evidence from PAR-CLIP, PMID 22012620 (12):
BMP2K, BRI3BP, BUB1, G3BP1, LYVE1, NDFIP2, NSUN7, RUNX1, SNRPD1, SOD2, TXK, YOD1

Weak evidence from PAR-CLIP, PMID 22100165 (11):
ACSL3, ALPK3, ASPA, GTF2H5, HOXD9, LRAT, MTX3, MYEF2, RGS17, TMBIM4, ZNF770

Weak evidence from PAR-CLIP, PMID 22291592 (1):
HOXA13

Weak evidence from PAR-CLIP, PMID 23446348 (16):
ATP13A3, CDK6, CFAP418, DEK, FTH1, GPR180, KCTD12, PPIP5K2, RAP1A, SAT1, SCD, TMBIM6, YWHAB, ZC3H12C, ZCCHC2, ZNF551

Weak evidence from PAR-CLIP, PMID 23592263 (10):
- AMD1 (adenosylmethionine decarboxylase 1)
- C5orf22 (chromosome 5 open reading frame 22)
- FNDC3A (fibronectin type III domain containing 3A)
- ITSN2 (intersectin 2)
- NAA40 (N-alpha-acetyltransferase 40, NatD catalytic subunit)
- NUFIP2 (nuclear FMR1 interacting protein 2)
- PEBP1 (phosphatidylethanolamine binding protein 1)
- PIK3C2B (phosphatidylinositol-4-phosphate 3-kinase catalytic subunit type 2 beta)
- RABEP1 (rabaptin, RAB GTPase binding effector protein 1)
- SLC7A5 (solute carrier family 7 member 5)

Weak evidence from PAR-CLIP, PMID 23708386 (1):
- NDUFC2-KCTD14 (NDUFC2-KCTD14 readthrough)

Weak evidence from PAR-CLIP, PMID 24398324 (3):
- EVI5 (ecotropic viral integration site 5)
- C6orf120 (chromosome 6 open reading frame 120)
- RNF185 (ring finger protein 185)

Weak evidence from PAR-CLIP, PMID 26701625 (3):
ARL4C, ECE1, UBE2D3

Weak evidence from PAR-CLIP, PMID 27292025 (7):
C21orf58, DGKB, GCNT3, MLF2, PPP1R2, RETSAT, ZMYM4

microRNA: hsa-miR-551b-5p
